Anti-Inflammatory Activities of Betulinic Acid: A Review
Anti-Inflammatory Activities of Betulinic Acid: A Review. José Fernando Oliveira-Costa, et al. Front Pharmacol. 2022;13:883857. PMC9168372, F2

Immunomodulatory activities of betulinic acid in vitro. Betulinic acid (BA) has a broad-spectrum anti-inflammatory activity, significantly increasing IL-10 production, decreasing ICAM-1, VCAM-1, and E-selectin expression and inhibiting nuclear factor kappa-light-chain-enhancer of activated B cells (NF-κB), leading to downregulation of several pro-inflammatory genes. BA blocks the NF-κB signaling pathway by inhibiting IκB phosphorylation and degradation through ubiquitination via the proteasome degradation machinery. As a result, NF-κB is not activated and does not translocate from the cytoplasm to the nucleus, impeding the transcription of pro-inflammatory mediators such as IL-1β, IL-6, IL-12, NO, PGE2, and TNF. Created with BioRender.com.

Possible Homo sapiens genes, matched automatically to the figure's text: ICAM1, VCAM1, TNF
